L-rhamnose metabolism in Oceanobacillus iheyensis (strain DSM 14371 / CIP 107618 / JCM 11309 / KCTC 3954 / HTE831)

Class: Carbohydrate metabolism

Member: L-rhamnose mutarotase, gene rhaM (OB0493), UniProt Q8ESX3, EC 5.1.3.32
  alpha-L-rhamnose = beta-L-rhamnose [RHEA:25584]
  Location: Cytoplasm
  Evidence for the pathway: by sequence model
